L-glutamine biosynthesis II (tRNA-dependent)

Organism: Mus musculus
Source: MouseCyc (gene list; steps from MetaCyc)

Identifier: PWY-5921
Pathway class: Aminoacyl-tRNA Charging
Linked pathways: L-glutamate -> L-glutamate Biosynthesis
Expected taxonomic range: Eukaryota; Bacteria; Archaea

Reactions in order:
1. a tRNAGln + L-glutamate + ATP => an L-glutamyl-[tRNAGln] + AMP + diphosphate (EC 6.1.1.24; RXN-9386)
2. ATP + an L-glutamyl-[tRNAGln] => a 5-phosphooxy-L-glutamyl-[tRNAGln] + ADP (RXN-20082)
3. L-glutamine + H2O => L-glutamate + ammonia + H+ (EC 3.5.1.38, 3.5.1.2; GLUTAMIN-RXN)
4. a 5-phosphooxy-L-glutamyl-[tRNAGln] + ammonium => an L-glutaminyl-[tRNAGln] + phosphate + H+ (RXN-20083)
   follows step 2

Genes (1): Gatc
